The chromatin remodeling enzyme Brahma-related gene 1 (BRG1) epigenetically regulates key enzymes in de novo fatty acid biosynthesis
Mammalian SWI/SNF Enzymes and the Epigenetics of Tumor Cell Metabolic Reprogramming. Jeffrey A. Nickerson, et al. Front Oncol. 2017;7:49. PMC5378717, Figure 1

The chromatin remodeling enzyme Brahma-related gene 1 (BRG1) epigenetically regulates key enzymes in de novo fatty acid biosynthesis. The pathway for de novo fatty acid synthesis requires the enzymes ATP citrate lyase (ACLY), acetyl CoA carboxylase (ACC), and fatty acid synthase (FASN). ACLY is important for increasing cytoplasmic acetyl CoA to levels supportive of fatty acid synthesis. ACC is required for making malonyl CoA, which along with acetyl CoA is used by FASN to produce palmitate, a 16-carbon saturated fatty acid that can be extended and desaturated into the extended family of fatty acids which are used for fat storage and for the biosynthesis of membrane phospholipids. BRG1 is important for the transcription of ACLY, ACC, and FASN in breast cancer cells. Knockdown or inhibition of BRG1 decreases levels of all three enzymes with resulting decreases in lipid synthesis and decreases in breast tumor cell proliferation. Proliferation can be rescued with palmitate supplementation (). Acetyl CoA is also the source of acetyl groups for histone acetylation which generally upregulates transcription and may cooperate with BRG1 in the regulation of gene expression.

Automatic matches of the figure's words to Homo sapiens gene names (unchecked): SMARCA4
